Organism: Mus musculus

Ligands in cell-cell communication lists:
1. Sema6d (Semaphorin-6D): listed by CellChatDB v2, LIANA mouse consensus; SEMA6 signalling; cell-cell contact; PMID 22325954

Receptor: Plxna1+Trem2+Tyrobp